Data on one enzyme class from the literature (BRENDA) (part 3 of 3)

Subunits:
- the secondary structure is dominated by alpha-helices and random coils; Brassica napus [Xu 2007]
- x * 56620, amino acid sequence calculation; Brassica napus [Xu 2007]
- x * 57360, calculated; Ipomoea batatas [Zhou 2012]
- x * 57500, deduced from gene sequence; Perilla frutescens [Kitada 2001]

Molecular weight:
- 56620 Da (x * 56620, amino acid sequence calculation); Brassica napus [Xu 2007]
- 57360 Da (x * 57360, calculated); Ipomoea batatas [Zhou 2012]
- 57500 Da (x * 57500, deduced from gene sequence); Perilla frutescens [Kitada 2001]

pH optimum:
- 7; Fragaria x ananassa, Fragaria vesca [Thill 2013]
- 7.2 (naringenin); Matthiola incana [Forkmann 1980]
- 7.3; Fragaria x ananassa, Arabidopsis thaliana, Tagetes erecta [Schwinn 2014]
- 7.3 (both allele 1 and 2); Dahlia pinnata [Schlangen 2010]
- 7.4-7.6; Citrus sinensis [Doostdar 1995]
- 7.5; Antirrhinum majus, Petroselinum crispum [Forkmann 1981, Hagmann 1983]
- 7.5 (apigenin); Sinningia cardinalis [Stich 1987]
- 7.5 (assay at); Perilla frutescens, Allium cepa, Arabidopsis thaliana, Gentiana triflora, Glycine max, Ipomoea nil, Pelargonium x hortorum, Petunia x hybrida, Matthiola incana, Torenia hybrid cultivar, Callistephus chinensis, Osteospermum hybrid cultivar, Gerbera hybrid cultivar, Pilosella officinarum [Seitz 2006, Seitz 2007]
- 8.5; Zea mays [Larson 1986]

pH range:
- sharp drop in activity on either side of the optimum of pH 8.5; Zea mays [Larson 1986]
- 6.8-8.4 (half-maximal activity at pH 6.8 and 8.4); Petroselinum crispum [Hagmann 1983]

Temperature optimum:
- 25 °C; Petroselinum crispum, Fragaria x ananassa [Hagmann 1983, Thill 2013]
- 30 °C; Zea mays, Fragaria vesca [Larson 1986, Thill 2013]
- 30 °C (assay at); Perilla frutescens, Allium cepa, Arabidopsis thaliana, Gentiana triflora, Glycine max, Ipomoea nil, Pelargonium x hortorum, Petunia x hybrida, Matthiola incana, Torenia hybrid cultivar, Callistephus chinensis, Osteospermum hybrid cultivar, Gerbera hybrid cultivar, Pilosella officinarum [Seitz 2006, Seitz 2007]
- 30-37 °C; Citrus sinensis [Doostdar 1995]

Temperature range:
- 10-25 °C (10°C: 30% of maximal activity, 25°C: optimum); Petroselinum crispum [Hagmann 1983]

pI:
- 7.1 (amino acid sequence calculation); Brassica napus [Xu 2007]
- 9 (calculatd); Ipomoea batatas [Zhou 2012]

Thermal stability:
- addition of 14 mM mercaptoethanol, 15% sucrose, half-life 250 min; Petroselinum crispum [Hagmann 1983]
- 10 °C (addition of 14 mM mercaptoethanol, 15% sucrose, half-life 180 min); Petroselinum crispum [Hagmann 1983]
- 100 °C (10 min, activity destroyed); Zea mays [Larson 1986]
- 20 °C (addition of 14 mM mercaptoethanol, 15% sucrose, half-life 60 min); Petroselinum crispum [Hagmann 1983]
- 30 °C (addition of 14 mM mercaptoethanol, 15% sucrose, half-life 24 min); Petroselinum crispum [Hagmann 1983]

Stability:
- 14 mM mercaptoethanol plus 15% sucrose stabilize, mercaptoethanol can be replaced by 1.4 mM dithiothreitol; Petroselinum crispum [Hagmann 1983]
- sucrose or glycerol plus dithiothreitol stabilize during purification and storage at -70°C; Zea mays [Larson 1986]

Storage:
- -70°C, storage of microsomes in presence of 14 mM mercaptoethanol and 15% sucrose, stable for several weeks; Petroselinum crispum [Hagmann 1983]
- -70°C, sucrose or glycerol plus dithiothreitol stabilize during purification and storage; Zea mays [Larson 1986]
- -80°C, microsomal preparations containing 10% sucrose, frozen in liquid nitrogen, stable; Sinningia cardinalis [Stich 1987]

Cloning:
- DNA and amino acid sequence determination and analysis, detailed phylogenetic analysis and comparison of sequences of both enzymes indicate that F3',5'H is recruited from F3'H before the divergence of angiosperms and gymnosperms, overview; Perilla frutescens, Allium cepa, Arabidopsis thaliana, Gentiana triflora, Glycine max, Ipomoea nil, Pelargonium x hortorum, Petunia x hybrida, Matthiola incana, Torenia hybrid cultivar, Callistephus chinensis, Osteospermum hybrid cultivar, Gerbera hybrid cultivar, Pilosella officinarum [Seitz 2006]
- DNA and amino acid sequence determination and analysis, genetic mapping, phylogenetic analysis, expression analysis and metabolic profiling, phenotypes; Vitis vinifera [Castellarin 2006]
- expression in Escherichia coli JM109; Rhododendron x pulchrum [Nakatsuka 2008]
- expression in Petunia hybrida; Antirrhinum kelloggii [Ishiguro 2012]
- expression in Saccharomyces cerevisiae; Arabidopsis thaliana, Gerbera hybrid cultivar [Schoenbohm 2000, Amor 2010]
- expression in Saccharomyces cerevisiae WAT11; Camellia sinensis [Zhou 2016]
- expression in yeast; Delphinium semibarbatum [Miyahara 2016]
- expression in yeast strain WAT11; Oryza sativa Japonica Group [Park 2016]
- expression of wild-type enzyme and chimeric mutants in yeast strain INVSc 1 microsomes; Gerbera hybrid cultivar [Seitz 2007]
- gene F3'H, DNA and amino acid sequence determination and analysis of wild-type and mutant genes, genomic organization, overview; Ipomoea purpurea, Ipomoea nil, Ipomoea tricolor [Hoshino 2003]
- gene F3'H, DNA and amino acid sequence determination and analysis, phylogenetic tree, developmental expression analysis, comparison of red and white cultivar enzyme expression levels, functional ectopic expression in Petunia hybrida altering flower color and flavonoid composition, overview; Vitis vinifera [Bogs 2006]
- gene F3'H-1, two clones, DNA and amio acid sequence determination and analysis, sequence comparison, expression analysis, alternative polyadenylation in the 3'-UTR is adopted by this gene to generate heterogeneous transcripts, phylogenetic tree, functional expression of His-tagged F3'H-1 in Escherichia coli; Brassica napus [Xu 2007]
- gene F3'h1, DNA and amino acid sequence determination and analysis, genomic structure, expression pattern analysis; Vitis vinifera [Jeong 2006]
- gene F3'H1, DNA and amio acid sequence determination and analysis, phylogenetic tree; Sorghum bicolor [Shih 2006]
- gene F3'H1, DNA and amio acid sequence determination and analysis, phylogenetic tree, overexpression of F3'H1 under control of the CaMV 35S promoter using the Agrobacterium tumefaciens transfection method; Sorghum bicolor [Shih 2006]
- gene F3'h1, DNA, amino acid sequence, and promoter determination and analysis, the promoter region of the gene contains a putative G-box, two MYB-binding domains, and TA-repeats, the structure and number of the TA repeats is cultivar-dependent and highly polymorphic, the enzyme is encoded in the Tau locus involved in control of the pubescens and seed coat color, genetic structure and organization, dominant Tau and recessive tau allele of the locus produce tawny and gray pubescence, respectively, alleles at the locus are associated with chilling tolerance, overview; Glycine max [Toda 2005]
- gene F3'h2, DNA and amino acid sequence determination and analysis, genomic structure, expression pattern analysis; Vitis vinifera [Jeong 2006]
- gene F3'H2, DNA and amino acid sequence determination and analysis, phylogenetic tree, overexpression of F3'H1 under control of the CaMV 35S promoter using the Agrobacterium tumefaciens transfection method; Sorghum bicolor [Shih 2006]
- gene F3'h3, DNA and amino acid sequence determination and analysis, genomic structure, expression pattern analysis; Vitis vinifera [Jeong 2006]
- gene F3'h4, DNA and amino acid sequence determination and analysis, genomic structure, expression pattern analysis; Vitis vinifera [Jeong 2006]
- gene GmF3'H, DNA and amino acid sequence determination and analysis of 19 different cultivars, linked to the pleiotropic T locus and 2 recessive alleles, determination of the tissue expression pattern of gene GmF3'H; Glycine max [Zabala 2003]
- gene MdF3'HI, DNA and amino acid sequence determination and analysis, sequence comparisons and phylogenetic tree, functional ectopic expression in Arabidopsis thaliana tt7 mutant and in Nicotiana tabacum; Malus domestica [Han 2010]
- gene MdF3'HIIa, DNA and amino acid sequence determination and analysis, sequence comparisons and phylogenetic tree, functional ectopic expression in Arabidopsis thaliana tt7 mutant and in Nicotiana tabacum; Malus domestica [Han 2010]
- gene MdF3'HIIb, DNA and amino acid sequence determination and analysis, sequence comparisons and phylogenetic tree, functional ectopic expression in Arabidopsis thaliana tt7 mutant and in Nicotiana tabacum; Malus domestica [Han 2010]
- overexpression in tobacco plants leads to the accumulation of flavonoids and to an increase of flower colour intensity; Cynara cardunculus var. scolymus [De Palma 2014]
- predominantly expressed in red form of plant; Perilla frutescens [Kitada 2001]
- sf3'h1 gene, the enzyme is encoded at the T locus, quantitative expression analysis in wild-type and mutant plants; Glycine max [Nagamatsu 2009]
- two genes F3'H, DNA and amino acid sequence determination, genomic analysis and expression analysis in strain PN40024, phylogenetic tree, overview; Vitis vinifera [Falginella 2010]

Application:
- understanding the regulation of flavonoid hydroxylases could be used to modify flavonoid composition of fruits; Vitis vinifera [Bogs 2006]
- agriculture (enzyme expression is under control of pericarp color1, P1. The P1 controlled 3-deoxyanthocyanidin and C-glycosyl flavone defence compounds accumulate at significantly higher levels in Pr1 silks as compared to pr1 silks. By virtue of increased maysin synthesis in Pr1 plants, corn ear worm larvae fed on Pr1/P1 silks show slower growth as compared to pr1/P1 silks); Zea mays [Sharma 2012]
- nutrition the enzyme may be a good candidate for biotechnological applications aimed at obtaining new flower colours or at increasing the production of compounds important both for the physiology of the plant and for the promotion of human health; Cynara cardunculus var. scolymus [De Palma 2014]
- synthesis (functional expression in Saccharomyces cerevisiae, to hydroxylate naringenin in whole recombinant cells. In a selective media, 200 mg/l of eriodictyol from naringenin can be produced); Gerbera hybrid cultivar [Amor 2010]

Enzyme: EC 1.14.14.82: flavonoid 3'-monooxygenase.
Names used:
- F3'H is a microsomal cytochrome P450-dependent monooxygenase; Malus domestica [Han 2010]
- the enzyme belongs to the subfamilies CYP75B of the superfamily of cytochrome P450-dependent monooxygenases; Gerbera hybrid cultivar [Seitz 2007]
- the enzyme belongs to the vast and versatile cytochrome P450 protein family of enzymes; Perilla frutescens, Allium cepa, Arabidopsis thaliana, Gentiana triflora, Glycine max, Ipomoea nil, Pelargonium x hortorum, Petunia x hybrida, Matthiola incana, Torenia hybrid cultivar, Callistephus chinensis, Osteospermum hybrid cultivar, Gerbera hybrid cultivar, Pilosella officinarum [Seitz 2006]
- CsF3'H; Camellia sinensis [Zhou 2016]
- Cyp75B; Dahlia pinnata, Epimedium sagittatum [Schlangen 2010, Huang 2012]
- CYP75B1; Arabidopsis thaliana [Schoenbohm 2000]
- CYP75B3; Oryza sativa Japonica Group [Park 2016]
- CYP75B4; Oryza sativa Japonica Group [Park 2016]
- CYP75B50; Antirrhinum kelloggii [Ishiguro 2012]
- F3'H; Glycine max, Brassica napus, Sorghum bicolor, Vitis vinifera, Gerbera hybrid cultivar, Chrysanthemum x morifolium, Rhododendron x pulchrum, Malus domestica [Toda 2005, Xu 2007, Shih 2006, Bogs 2006, Jeong 2006, Seitz 2007, Seo 2007, Nagamatsu 2009, Nakatsuka 2008, Falginella 2010, Han 2010, Toda 2012, Mizuno 2016]
- flavonoid 3'-hydroxylase; Glycine max, Ipomoea purpurea, Ipomoea nil, Ipomoea tricolor, Brassica napus, Sorghum bicolor, Perilla frutescens, Allium cepa, Arabidopsis thaliana, Gentiana triflora, Pelargonium x hortorum, Petunia x hybrida, Matthiola incana, Torenia hybrid cultivar, Callistephus chinensis, Osteospermum hybrid cultivar, Gerbera hybrid cultivar, Pilosella officinarum, Vitis vinifera, Chrysanthemum x morifolium, Rhododendron x pulchrum, Malus domestica, Oryza sativa Japonica Group [Zabala 2003, Hoshino 2003, Toda 2005, Xu 2007, Shih 2006, Seitz 2006, Bogs 2006, Jeong 2006, Seitz 2007, Seo 2007, Nagamatsu 2009, Nakatsuka 2008, Falginella 2010, Han 2010, Toda 2012, Mizuno 2016, Park 2016]
- flavonoid 3-hydroxylase; Perilla frutescens var. crispa [Fukushima 2015]
- PR1; Zea mays [Sharma 2012]
- sb04g024710; Sorghum bicolor [Mizuno 2016]
- SF3'H1; Glycine max [Toda 2012]

References:
[Stich 1987] Stich, K.; Forkmann, G. Enzymatic synthesis of 4'- and 3',4'-hydroxylated flavanones and flavones with flower extracts of Sinningia cardinalis (1987), Z. Naturforsch. C, 42, 1193-1199.
[Forkmann 1981] Forkmann, G.; Stotz, G. Genetic control of flavanone 3-hydroxylase activity and flavonoid 3'-hydroxylase activity in Antirrhinum majus (Snapdragon) (1981), Z. Naturforsch. C, 36, 411-416.
[Larson 1986] Larson, R.L.; Bussard, J.B. Microsomal flavonoid 3'-monooxygenase from maize seedlings (1986), Plant Physiol., 80, 483-486.
[Hagmann 1983] Hagmann, M.L.; Heller, W.; Grisebach, H. Induction and characterization of a microsomal flavonoid 3-hydroxylase from parsley cell cultures (1983), Eur. J. Biochem., 134, 547-554.
[Forkmann 1980] Forkmann, G.; Heller, W.; Grisebach, H. Anthocyanin biosynthesis in flowers of Matthiola incana flavanone 3- and flavonoid 3'-hydroxylases (1980), Z. Naturforsch. C, 35, 691-695.
[Kitada 2001] Kitada, C.; Gong, Z.; Tanaka, Y.; Yamazaki, M.; Saito, K. Differential expression of two cytochrome P450s involved in the biosynthesis of flavones and anthocyanins in chemo-varietal forms of Perilla frutescens (2001), Plant Cell Physiol., 42, 1338-1344.
[Doostdar 1995] Doostdar, H.; Shapiro, J.P.; Niedz, R.; Burke, M.D.; McCollum, T.G.; McDonald, R.E.; Mayer, R.T. A cytochrome P450 mediated naringenin 3'-hydroxylase from sweet orange cell cultures (1995), Plant Cell Physiol., 36, 69-77.
[Zabala 2003] Zabala, G.; Vodkin, L. Cloning of the pleiotropic T locus in soybean and two recessive alleles that differentially affect structure and expression of the encoded flavonoid 3' hydroxylase (2003), Genetics, 163, 295-309.
[Hoshino 2003] Hoshino, A.; Morita, Y.; Choi, J.D.; Saito, N.; Toki, K.; Tanaka, Y.; Iida, S. Spontaneous mutations of the flavonoid 3'-hydroxylase gene conferring reddish flowers in the three morning glory species (2003), Plant Cell Physiol., 44, 990-1001.
[Castellarin 2006] Castellarin, S.D.; Di Gaspero, G.; Marconi, R.; Nonis, A.; Peterlunger, E.; Paillard, S.; Adam-Blondon, A.F.; Testolin, R. Colour variation in red grapevines (Vitis vinifera L.): genomic organisation, expression of flavonoid 3-hydroxylase, flavonoid 3,5-hydroxylase genes and related metabolite profiling of red cyanidin-/blue delphinidin-based anthocyanins in berry skin (2006), BMC Genomics, 7, 12.
[Toda 2005] Toda, K.; Akasaka, M.; Dubouzet, E.G.; Kawasaki, S.; Takahashi, R. Structure of flavonoid 3'-hydroxylase gene for pubescence color in soybean (2005), Crop Sci., 45, 2212-2217.
[Xu 2007] Xu, B.B.; Li, J.N.; Zhang, X.K.; Wang, R.; Xie, L.L.; Chai, Y.R. Cloning and molecular characterization of a functional flavonoid 3'-hydroxylase gene from Brassica napus (2007), J. Plant Physiol., 164, 350-363.
[Shih 2006] Shih, C.H.; Chu, I.K.; Yip, W.K.; Lo, C. Differential expression of two flavonoid 3'-hydroxylase cDNAs involved in biosynthesis of anthocyanin pigments and 3-deoxyanthocyanidin phytoalexins in Sorghum (2006), Plant Cell Physiol., 47, 1412-1419.
[Seitz 2006] Seitz, C.; Eder, C.; Deiml, B.; Kellner, S.; Martens, S.; Forkmann, G. Cloning, functional identification and sequence analysis of flavonoid 3'-hydroxylase and flavonoid 3',5'-hydroxylase cDNAs reveals independent evolution of flavonoid 3,5-hydroxylase in the Asteraceae family (2006), Plant Mol. Biol., 61, 365-381.
[Bogs 2006] Bogs, J.; Ebadi, A.; McDavid, D.; Robinson, S.P. Identification of the flavonoid hydroxylases from grapevine and their regulation during fruit development (2006), Plant Physiol., 140, 279-291.
[Jeong 2006] Jeong, S.T.; Goto-Yamamoto, N.; Hashizume, K.; Esaka, M. Expression of the flavonoid 3'-hydroxylase and flavonoid 3',5'-hydroxylase genes and flavonoid composition in grape (Vitis vinifera) (2006), Plant Sci., 170, 61-69.
[Seitz 2007] Seitz, C.; Ameres, S.; Forkmann, G. Identification of the molecular basis for the functional difference between flavonoid 3'-hydroxylase and flavonoid 3',5'-hydroxylase (2007), FEBS Lett., 581, 3429-3434.
[Seo 2007] Seo, J.; Kim, S.W.; Kim, J.; Cha, H.W.; Liu, J.R. Co-expression of flavonoid 3',5'-hydroxylase and flavonoid 3'-hydroxylase accelerates decolorization in transgenic Chrysanthemum petals (2007), J. Plant Biol., 50, 626-631.
[Nagamatsu 2009] Nagamatsu, A.; Masuta, C.; Matsuura, H.; Kitamura, K.; Abe, J.; Kanazawa, A. Down-regulation of flavonoid 3'-hydroxylase gene expression by virus-induced gene silencing in soybean reveals the presence of a threshold mRNA level associated with pigmentation in pubescence (2009), J. Plant Physiol., 166, 32-39.
[Nakatsuka 2008] Nakatsuka, A.; Mizuta, D.; Kii, Y.; Miyajima, I.; Kobayashi, N. Isolation and expression analysis of flavonoid biosynthesis genes in evergreen azalea (2008), Sci. Hortic., 118, 314-320.
[Falginella 2010] Falginella, L.; Castellarin, S.D.; Testolin, R.; Gambetta, G.A.; Morgante, M.; Di Gaspero, G. Expansion and subfunctionalisation of flavonoid 3',5'-hydroxylases in the grapevine lineage (2010), BMC Genomics, 11, 562.
[Han 2010] Han, Y.; Vimolmangkang, S.; Soria-Guerra, R.E.; Rosales-Mendoza, S.; Zheng, D.; Lygin, A.V.; Korban, S.S. Ectopic expression of apple F3'H genes contributes to anthocyanin accumulation in the Arabidopsis tt7 mutant grown under nitrogen stress (2010), Plant Physiol., 153, 806-820.
[Sharma 2012] Sharma, M.; Chai, C.; Morohashi, K.; Grotewold, E.; Snook, M.; Chopra, S. Expression of flavonoid 3-hydroxylase is controlled by P1, the regulator of 3-deoxyflavonoid biosynthesis in maize (2012), BMC Plant Biol., 12, 196.
[Zhou 2012] Zhou, W.; Gong, Y.; Lu, X.; Huang, C.; Gao, F. Molecular cloning and characterization of a flavonoid 3-hydroxylase gene from purple-fleshed sweet potato (Ipomoea batatas) (2012), Mol. Biol. Rep., 39, 295-302.
[Thill 2013] Thill, J.; Miosic, S.; Gotame, T.P.; Mikulic-Petkovsek, M.; Gosch, C.; Veberic, R.; Preuss, A.; Schwab, W.; Stampar, F.; Stich, K.; Halbwirth, H. Differential expression of flavonoid 3-hydroxylase during fruit development establishes the different B-ring hydroxylation patterns of flavonoids in Fragaria x ananassa and Fragaria vesca (2013), Plant Physiol. Biochem., 72, 72-78.
[Toda 2012] Toda, K.; Kuroiwa, H.; Senthil, K.; Shimada, N.; Aoki, T.; Ayabe, S.; Shimada, S.; Sakuta, M.; Miyazaki, Y.; Takahashi, R. The soybean F3H protein is localized to the tonoplast in the seed coat hilum (2012), Planta, 236, 79-89.
[De Palma 2014] De Palma, M.; Fratianni, F.; Nazzaro, F.; Tucci, M. Isolation and functional characterization of a novel gene coding for flavonoid 3'-hydroxylase from globe artichoke (2014), Biol. Plant., 58, 445-455 .
[Mizuno 2016] Mizuno, H.; Yazawa, T.; Kasuga, S.; Sawada, Y.; Kanamori, H.; Ogo, Y.; Hirai, M.Y.; Matsumoto, T.; Kawahigashi, H. Expression of flavone synthase II and flavonoid 3-hydroxylase is associated with color Variation in tan-colored injured leaves of Sorghum (2016), Front. Plant Sci., 7, 1718 .
[Park 2016] Park, S.; Choi, M.J.; Lee, J.Y.; Kim, J.K.; Ha, S.H.; Lim, S.H. Molecular and biochemical analysis of two rice flavonoid 3-hydroxylase to evaluate their roles in flavonoid biosynthesis in rice grain (2016), Int. J. Mol. Sci., 17, 1549 .
[Zhou 2016] Zhou, T.S.; Zhou, R.; Yu, Y.B.; Xiao, Y.; Li, D.H.; Xiao, B.; Yu, O.; Yang, Y.J. Cloning and characterization of a flavonoid 3-hydroxylase gene from tea plant (Camellia sinensis) (2016), Int. J. Mol. Sci., 17, 261 .
[Miyahara 2016] Miyahara, T.; Hamada, A.; Okamoto, M.; Hirose, Y.; Sakaguchi, K.; Hatano, S.; Ozeki, Y. Identification of flavonoid 3'-hydroxylase in the yellow flower of Delphinium zalil (2016), J. Plant Physiol., 202, 92-96 .
[Schlangen 2010] Schlangen, K.; Miosic, S.; Halbwirth, H. Allelic variants from Dahlia variabilis encode with functional differences in chalcone 3-hydroxylase activity (2010), Arch. Biochem. Biophys., 494, 40-45 .
[Schoenbohm 2000] Schoenbohm, C.; Martens, S.; Eder, C.; Forkmann, G.; Weisshaar, B. Identification of the Arabidopsis thaliana flavonoid 3-hydroxylase gene and functional expression of the encoded P450 enzyme (2000), Biol. Chem., 381, 749-753 .
[Huang 2012] Huang, W.; Sun, W.; Wang, Y. Isolation and molecular characterisation of flavonoid 3-hydroxylase and flavonoid 3, 5-hydroxylase genes from a traditional Chinese medicinal plant, Epimedium sagittatum (2012), Gene, 497, 125-130 .
[Ishiguro 2012] Ishiguro, K.; Taniguchi, M.; Tanaka, Y. Functional analysis of Antirrhinum kelloggii flavonoid 3-hydroxylase and flavonoid 3,5-hydroxylase genes; critical role in flower color and evolution in the genus Antirrhinum (2012), J. Plant Res., 125, 451-456 .
[Amor 2010] Amor, I.L.; Hehn, A.; Guedone, E.; Ghedira, K.; Engasser, J.M.; Chekir-Ghedrira, L.; Ghoul, M. Biotransformation of naringenin to eriodictyol by Saccharomyces cerevisiea functionally expressing flavonoid 3 hydroxylase (2010), Nat. Prod. Commun., 5, 1893-1898 .
[Schwinn 2014] Schwinn, K.; Miosic, S.; Davies, K.; Thill, J.; Gotame, T.P.; Stich, K.; Halbwirth, H. The B-ring hydroxylation pattern of anthocyanins can be determined through activity of the flavonoid 3-hydroxylase on leucoanthocyanidins (2014), Planta, 240, 1003-1010 .
[Fukushima 2015] Fukushima, A.; Nakamura, M.; Suzuki, H.; Saito, K.; Yamazaki, M. High-throughput sequencing and de novo assembly of red and green forms of the Perilla frutescens var. crispa transcriptome (2015), PLoS ONE, 10, e0129154 .